Selenocysteine (cpd03389) in ModelSEED biochemistry

formula C3H7NO2Se, charge 0, mass 168.0; SMILES [NH3+][C@@H](C[SeH])C(=O)[O-]; InChIKey ZKZBPNGNEQAJSX-REOHCLBHSA-N

Synonyms: (2R)-2-ammonio-3-selanylpropanoate; (2R)-2-azaniumyl-3-selanylpropanoate; 3-Selenyl-DL-alanine; 3-selenyl-alanine; Alanine, 3-selenyl-, (+-)-; D,L-selenocysteine; L-Selenocysteine; L-selenocysteine

KEGG C05688; MetaCyc CPD0-1561, L-SELENOCYSTEINE; ChEBI 57843; BiGG scys__L, selcys

Formed in:
- O-Acetyl-L-serine + Selenide => Acetate + Selenocysteine (rxn02571, EC 2.5.1.47)
- H2O + Selenocystathionine <=> NH3 + 2-Oxobutyrate + Selenocysteine (rxn03374, EC 4.4.1.1)
- Se-Propenylselenocysteine se-oxide => Selenocysteine (rxn03377)
- H2O [inside] + ATP [inside] + Selenocysteine [outside] => ADP [inside] + Phosphate [inside] + H+ [inside] + Selenocysteine [inside] (rxn18583, EC 3.6.3.22)
- dimethyl diselenide => Selenocysteine (rxn21338)
- Selenide => Selenocysteine (rxn28171)
- Selenocysteine [outside] <=> Selenocysteine [inside] (rxn29220)
Consumed in:
- 2 Selenocysteine <=> 2 H+ + Selenocystine (rxn03375)
- O2- + Selenocysteine <=> Selenocysteine selenate (rxn03376)
- Selenocysteine + O-Acetylhomoserine <=> Acetate + H+ + Selenocystathionine (rxn03382, EC 2.5.1.48)
- Selenocysteine + O-Succinylhomoserine <=> Succinate + H+ + Selenocystathionine (rxn03383, EC 2.5.1.48)
- Selenocysteine + AH2 <=> L-Alanine + Selenide + A (rxn06421, EC 4.4.1.16)
- Selenocysteine + Thiol <=> H2S + Se-Methylselenocysteine (rxn06815, EC 2.1.1.9)
- Selenocysteine <=> Selenocysteine selenate (rxn06816)
- Selenocysteine + O-Phosphorylhomoserine <=> Phosphate + Selenocystathionine (rxn06820, EC 2.5.1.48)
- Dithiothreitol + Selenocysteine <=> L-Alanine + H+ + Oxidized dithiothreitol + Selenide (rxn10771)
- S-Adenosyl-L-methionine + Selenocysteine <=> S-Adenosyl-homocysteine + H+ + Se-Methylselenocysteine (rxn11633, EC 2.1.1.-, 2.1.1.280)
- Selenocysteine => 3-Seleninoalanine (rxn11634)
- O-Phospho-L-homoserine + Selenocysteine <=> Phosphate + Selenocystathionine (rxn15500, EC 2.5.1.-, 2.5.1.48)
- Selenocysteine <=> Selenomethionine (rxn21340)
- Selenocysteine + Donor-H2 <=> L-Alanine + H+ + Selenide + Acceptor (rxn27103, EC 4.4.1.16)
- O-Acetyl-L-homoserine + Selenocysteine => Acetate + H+ + Selenocystathionine (rxn31265, EC 1.1.1.124, 1.1.1.138)
- O-Succinyl-L-homoserine + Selenocysteine => Succinate + H+ + Selenocystathionine (rxn31266, EC 1.1.1.124, 1.1.1.138)
- Selenocysteine + C05700 <=> Acetate + Selenocystathionine (rxn31686, EC 2.5.1.48)
- Selenocysteine + C05701 <=> Succinate + Selenocystathionine (rxn31687, EC 2.5.1.48)
- O-Acetyl-L-homoserine + Selenocysteine <=> Acetate + Selenocystathionine (rxn35477)
- H+ + O-Phospho-L-homoserine + Selenocysteine <=> Phosphate + Selenocystathionine (rxn35481)
- Pyridoxine phosphate + Selenocysteine <=> Pyridoxal phosphate + L-Alanine + H+ + Selenide (rxn35484)
- O-Succinyl-L-homoserine + Selenocysteine <=> Succinate + Selenocystathionine (rxn35489)
- S-Methyl-L-methionine + Selenocysteine <=> L-Methionine + H+ + Se-Methylselenocysteine (rxn40228, EC 1.1.1.124, 1.1.1.138)
- O2 + Hercynine + Selenocysteine => H2O + hercynylselenocysteine (rxn45483)
- H+ + Selenocysteine + Donor-H2 <=> L-Alanine + Selenide + Sulfur-Acceptors (rxn48697)
- O2 + 2 Hercynine + 2 Selenocysteine => 2 H2O + 2 hercynylselenocysteine (rxn51581)